Relations between molecules in a Homo sapiens pathway from HumanCyc.
These relations were computed from reaction records, so a cited paper may support only one of the underlying steps.

ALOX5 catalyses a step that precedes the step catalysed by GSTM4 [PMID 3164719, 8376607, 31589826]; LTA4H [PMID 1897988, 2995393, 3006030, 3118366, 3164719, 6322165 and 13 more]; LTC4S [PMID 1454853, 3164719, 6322165, 12391014, 25713027, 27791009].
GGT3P catalyses a step that precedes the step catalysed by DPEP1 [PMID 19463, 2573352, 6293969, 7764673, 8439558, 12144777 and 1 more]; DPEP2 [PMID 19463, 2573352, 7764673, 8439558, 12144777, 12738806 and 1 more].
GGT5 catalyses a step that precedes the step catalysed by DPEP1 [PMID 19463, 2573352, 2753893, 2768222, 3563417, 6122208 and 6 more]; DPEP2 [PMID 19463, 2573352, 2753893, 2768222, 3563417, 6122208 and 7 more].
GSTM4 catalyses a step that precedes the step catalysed by GGT3P [PMID 31589826]; GGT5 [PMID 2753893, 21447318, 31589826].
LTC4S catalyses a step that precedes the step catalysed by GGT3P [PMID 1454853]; GGT5 [PMID 1454853, 2753893, 6120203, 11160764, 18357468, 18357469 and 1 more].
epi-leukotriene A4(1-) is consumed under control of GSTM4 [PMID 31589826]; LTA4H [PMID 1897988]; LTC4S [PMID 1454853].
arachidonate is consumed under control of ALOX5 [PMID 2829172, 3006030, 3118366, 3164719].
5(S)-HPETE(1-) is consumed under control of ALOX5 [PMID 3164719, 11160764].
glutathionate(1-) is consumed under control of GSTM4 [PMID 8182750, 8203914, 8331657, 8431482, 9551553, 9839448 and 19 more]; LTC4S [PMID 1454853, 7937884, 8052639, 11160764, 18184802, 18647347 and 4 more].
leukotriene C4(2-) is consumed under control of GGT3P; GGT5 [PMID 2753893, 6120203, 18357468, 18357469, 21447318].
leukotriene D4(1-) is consumed under control of DPEP1 [PMID 6293969]; DPEP2 [PMID 12738806].
proteinogenic amino acid is consumed under control of GGT3P; GGT5 [PMID 1676842, 2753893].
epi-leukotriene A4(1-) is used to produce leukotriene B4(1-), leukotriene C4(2-).
arachidonate is used to produce 5(S)-HPETE(1-) [PMID 2829172].
5(S)-HPETE(1-) is used to produce epi-leukotriene A4(1-).
glutathionate(1-) is used to produce leukotriene C4(2-) [PMID 11160764].
Each of leukotriene C4(2-), proteinogenic amino acid is used to produce L-gamma-glutamyl-L-amino acid(1-), leukotriene D4(1-).
leukotriene D4(1-) is used to produce glycine zwitterion, leukotriene E4(1-).
ALOX5 controls production of epi-leukotriene A4(1-) [PMID 3164719]; 5(S)-HPETE(1-) [PMID 2829172, 3164719].
DPEP1 controls production of glycine zwitterion [PMID 2768222, 3563417, 6293969, 7764673, 8439558, 12144777]; leukotriene E4(1-) [PMID 6293969].
DPEP2 controls production of glycine zwitterion [PMID 2768222, 3563417, 6293969, 7764673, 8439558, 12144777 and 1 more]; leukotriene E4(1-) [PMID 12738806].
GGT3P controls production of L-gamma-glutamyl-L-amino acid(1-), leukotriene D4(1-).
GGT5 controls production of leukotriene D4(1-) [PMID 2753893, 21447318]; L-gamma-glutamyl-L-amino acid(1-) [PMID 1676842, 2753893].
GSTM4 controls production of leukotriene C4(2-) [PMID 31589826].
LTA4H controls production of leukotriene B4(1-) [PMID 1897988, 7918238].
LTC4S controls production of leukotriene C4(2-) [PMID 1454853, 11160764].
epi-leukotriene A4(1-) reacts with glutathionate(1-).
leukotriene C4(2-) reacts with proteinogenic amino acid.

Genes (8): ALOX5, DPEP1, DPEP2, GGT3P, GGT5, GSTM4, LTA4H, LTC4S
Small molecules (11): 5(S)-HPETE(1-); L-gamma-glutamyl-L-amino acid(1-); arachidonate; epi-leukotriene A4(1-); glutathionate(1-); glycine zwitterion; leukotriene B4(1-); leukotriene C4(2-); leukotriene D4(1-); leukotriene E4(1-); proteinogenic amino acid

Pathway: leukotriene biosynthesis